PRR-Mediated Immune Response and Intestinal Flora Profile in Soybean Meal-Induced Enteritis of Pearl Gentian Groupers, Epinephelus fuscoguttatus♀ × Epinephelus lanceolatus♂
PRR-Mediated Immune Response and Intestinal Flora Profile in Soybean Meal-Induced Enteritis of Pearl Gentian Groupers, Epinephelus fuscoguttatus♀ × Epinephelus lanceolatus♂. Wei Zhang, et al. Front Immunol. 2022;13:814479. PMC8919722, F8

Exhibition of the three pattern recognition receptor signaling pathways and their mediated immunomodulatory effects in the DI tissues of SBMIE pearl gentian grouper. (A) There is no RIG-I gene in pearl gentian grouper, and the RIG-I like receptor signaling pathway was activated through MDA5 route; (B) there are several co-contained genes in the three PRR signaling pathway, indicating the interactions among them, and finally culminated in the transcriptome activation of NF-κB, IRFs, costimulatory molecules, etc., and finally promoted the expression of proinflammatory cytokines, interferons (IFNs), chemokines, and other molecules necessary for innate and/or adaptive immune responses. (A) RIG-like receptor signaling pathway. (B) NOD-like receptor signaling pathway. (C) Toll-like receptor signaling pathway.

Automatic matches of the figure's words to Homo sapiens gene names (unchecked): DAP, CXCL1, CCL2, TNF, UNK
